MNXR196640: RXN-11899.c

Reaction: 3,4-dihydroxybenzaldehyde + 4-hydroxybenzaldehyde = trans-resveratrol + O2
Mass and charge balanced.
Compounds:
- 3,4-dihydroxybenzaldehyde (MNXM2779; chebi:50205), C7H6O3, charge 0, SMILES O=CC1=CC=C(O)C(O)=C1
- 4-hydroxybenzaldehyde (MNXM577; chebi:17597), C7H6O2, charge 0, SMILES O=CC1=CC=C(O)C=C1
- trans-resveratrol (MNXM727883; chebi:45713), C14H12O3, charge 0, SMILES OC1=CC=C(/C=C/C2=CC(O)=CC(O)=C2)C=C1
- O2 (MNXM735438; chebi:15379), O2, charge 0, SMILES O=O
EC numbers: 1.13.11.-

The same reaction in each source database:
- ModelSEED rxn22221 (RXN-11899.c): O2 + Resveratrol = p-Hydroxybenzaldehyde + Protocatechualdehyde
